Protein_insertion_into_membrane
Type: phenotype
Organism: Homo sapiens
Identifier: SIGNOR-PH236

Curated causal relations that act on it:
Endoplasmic reticulum membrane complex, EMC8 variant (complex: MMGT1, EMC1, EMC6, EMC2, EMC8, EMC10, EMC7, EMC3, EMC4) up-regulates Protein_insertion_into_membrane (phenotype) (indirect).
  Evidence (PMID 32439656; Homo sapiens): A defining step in the biogenesis of a membrane protein is the insertion of its hydrophobic transmembrane helices into the lipid bilayer. The nine-subunit endoplasmic reticulum (ER) membrane protein complex (EMC) is a conserved co- and posttranslational insertase at the ER.

Endoplasmic reticulum membrane complex- EMC9 variant (complex: EMC2, EMC4, EMC1, EMC6, EMC7, EMC10, EMC3, EMC9, MMGT1) up-regulates Protein_insertion_into_membrane (phenotype) (indirect).
  Evidence (PMID 32439656; Homo sapiens): The nine-subunit ER membrane protein complex (EMC) is a conserved co- and post-translational insertase at the endoplasmic reticulum. We determined the structure of the human EMC in a lipid nanodisc to an overall resolution of 3.4 Å by cryo-electron microscopy, permitting building of a nearly complete atomic model.

GET complex (complex: GET1, GET3, CAMLG) up-regulates Protein_insertion_into_membrane (phenotype) (indirect).
  Evidence (PMID 25043001; Homo sapiens): The Get1/2 transmembrane complex is an endoplasmic-reticulum membrane protein insertase. The Get3 endoplasmic-reticulum receptor comprises the cytosolic domains of the Get1/2 (WRB/CAML) transmembrane complex, which interact individually with the targeting factor to drive a conformational change that enables substrate release and, as a consequence, insertion.

PAT intramembrane chaperone complex (complex: WDR83OS, CCDC47) up-regulates Protein_insertion_into_membrane (phenotype) (indirect).
  Evidence (PMID 32814900; Homo sapiens): Here we identify the PAT complex, an abundant obligate heterodimer of the widely conserved ER-resident membrane proteins CCDC47 and Asterix. The PAT complex engages nascent TMDs that contain unshielded hydrophilic side chains within the lipid bilayer, and it disengages concomitant with substrate folding.